JZL195
Danio rerio, Comparative Toxicogenomics Database, MeSH C000592052

Effects on cell and tissue processes:
- [Ethanol co-treated with JZL195] affects eye development, in Embryo, Nonmammalian, Eye (PMID 30648819)
- JZL195 affects eye development, in Embryo, Nonmammalian, Eye (PMID 30648819)
- [Ethanol co-treated with JZL195] affects tissue development, in Embryo, Nonmammalian, Eye (PMID 30648819)
- JZL195 affects tissue development, in Embryo, Nonmammalian, Eye (PMID 30648819)
